Unilateral Cryptorchidism
Organism: Homo sapiens
Source: DisGeNet, disease

Members (9):
ATRX, BCL2L1, CASP3, CBL, CHRM3, GPX4, HSD3B2, INSL3, RXFP2